iWFL_1372: Anaplerotic Reactions
Organism: Escherichia coli W
8 reactions and 10 genes.

1. Isocitrate lyase (ICL), EC 4.1.3.1
   Isocitrate → Glyoxylate + Succinate  (cytosol)
   Genes: aceA

2. Malate synthase (MALS), EC 2.3.3.9
   Acetyl-CoA + Glyoxylate + H2O → Coenzyme A + H+ + L-Malate  (cytosol)
   Genes: aceB or glcB

3. Malic enzyme (NAD) (ME1), EC 1.1.1.38, 1.1.1.39
   L-Malate + Nicotinamide adenine dinucleotide → CO2 + Nicotinamide adenine dinucleotide - reduced + Pyruvate  (cytosol)
   Genes: maeA

4. Malic enzyme (NADP) (ME2), EC 1.1.1.40
   L-Malate + Nicotinamide adenine dinucleotide phosphate → CO2 + Nicotinamide adenine dinucleotide phosphate - reduced + Pyruvate  (cytosol)
   Genes: maeB

5. Inorganic diphosphatase (PPA), EC 3.6.1.1
   H2O + Diphosphate → H+ + 2 Phosphate  (cytosol)
   Genes: surE or ppa or ppx

6. Inorganic triphosphatase (PPA2), EC 3.6.1.25
   H2O + Inorganic triphosphate → H+ + Phosphate + Diphosphate  (cytosol)
   Genes: ppx or surE

7. Phosphoenolpyruvate carboxylase (PPC), EC 4.1.1.31
   CO2 + H2O + Phosphoenolpyruvate → H+ + Oxaloacetate + Phosphate  (cytosol)
   Genes: ppc

8. Phosphoenolpyruvate carboxykinase (PPCK), EC 4.1.1.49
   ATP + Oxaloacetate → ADP + CO2 + Phosphoenolpyruvate  (cytosol)
   Genes: pck